Pathway figure: Schematic diagram of how UDCA regulates YAP in HCT116 and SW480 cells
Paper: Ursodeoxycholic acid suppresses the malignant progression of colorectal cancer through TGR5-YAP axis. Huan Zhang, et al. Cell Death Discov. 2021;7:207. PMC8349355, F7

Caption: Proposed working model: UDCA stimulates TGR5 on the cell membrane, activated TGR5 increases cellular cAMP levels leading to activation of the cAMP/PKA pathway. Activation of cAMP/PKA pathway inhibits YAP expression by suppressing the RhoA pathway, thereby inhibiting the proliferation and tumor growth of colon cancer cells.
